One subsystem of rhto, a genome-scale metabolic model of Rhodotorula toruloides: 3 reactions and 3 genes.

reaction | equation | compartment | EC | gene rule | PMID
beta-1,4 mannosyltransferase | GDP-alpha-D-mannose + N,N'-diacetylchitobiosyldiphosphodolichol -> beta-D-mannosyldiacetylchitobiosyldiphosphodolichol + GDP | cytoplasm | 2.4.1.142 | RHTO_08101 | -
dolichol kinase | CTP + dolichol -> CDP + dolichyl phosphate + H+ | cytoplasm | 2.7.1.108 | RHTO_00452 | -
dolichyl-phosphate D-mannosyltransferase | dolichyl phosphate [cytoplasm] + GDP-alpha-D-mannose [cytoplasm] -> dolichyl D-mannosyl phosphate [endoplasmic reticulum] + GDP [cytoplasm] | several | 2.4.1.83 | RHTO_06635 | -

Genes: RHTO_08101, RHTO_00452, RHTO_06635

Subsystem: N-Glycan biosynthesis